ENPP1 (Homo sapiens): relations recorded in HumanCyc
These relations were computed from reaction records, so a cited paper may support only one of the underlying steps.

ENPP1 catalyses a step that follows the step catalysed by CA1; CA10; CA11; CA13; CA3; CA4; CA5A; CA5B; CA5BP1; CA6; CA7; CA8; CA9; CAT [PMID 10666617, 12872997]; NAXD [PMID 21994945]; NME1 [PMID 1315502, 2211644, 7830796, 9924799, 11771660, 12126783 and 2 more]; NME2 [PMID 1315502, 2211644, 7830796, 9924799, 11771660, 12126783 and 2 more]; NME2P1 [PMID 1315502, 2211644, 7830796, 11771660, 12126783, 12147786 and 1 more]; NME3 [PMID 1315502, 2211644, 7830796, 11771660, 12126783, 12147786 and 1 more]; NME4 [PMID 1315502, 2211644, 7830796, 11771660, 12126783, 12147786 and 1 more]; NME5 [PMID 1315502, 2211644, 7830796, 11771660, 12126783, 12147786 and 1 more]; NME6 [PMID 1315502, 2211644, 7830796, 11771660, 12126783, 12147786 and 1 more]; NME7 [PMID 1315502, 2211644, 7830796, 11771660, 12126783, 12147786 and 1 more]; NNT [PMID 1067423]; NOCT [PMID 31147539].
ENPP1 catalyses a step that precedes the step catalysed by AK1 [PMID 1315502]; AK2 [PMID 5484814, 6182143, 8001561]; AK3; AK4; AK5 [PMID 1315502, 9434148, 10215863]; AK7 [PMID 1315502]; AK8; AMPD1 [PMID 1315502, 1400401, 1429593, 2345176, 8001561, 9857047]; AMPD2 [PMID 1315502, 1400401, 1429593, 2345176, 7646062, 8001561 and 2 more]; AMPD3 [PMID 1315502, 1400401, 1429593, 2345176, 8001561, 9857047]; NT5C1A [PMID 8967393, 11133996]; NT5C1B [PMID 8001561, 11690631, 12750059]; NT5C2 [PMID 692402, 1315502, 6778226, 11133996]; NT5C3A [PMID 692402, 6778226, 11795870]; NT5E.
ENPP1 controls consumption of NADH(2-); nucleoside 5'-triphoshate [PMID 1315502, 2211644, 7830796, 11771660, 12126783, 12147786 and 1 more]; water.
ENPP1 controls production of NMNH(2-); adenosine 5'-monophosphate(2-) [PMID 8001561]; mononucleotide [PMID 1315502, 2211644, 7830796, 11771660, 12126783, 12147786 and 1 more].